Paper: PMC3215220
Pathway figure: SPION-induced toxicity at cellular level
